# Prkca (protein kinase C, alpha)

Organism: Rattus norvegicus
Source: PhosphoSitePlus kinase-substrate dataset
Notation: residue and position, then seven residues on each side, with modifiable residues in lower case

Substrates (109):
- Grin2a (glutamate ionotropic receptor NMDA type subunit 2A): S1416 ASYCSRDsRGHSDVy in NMDAR2_C (in vitro)
- Pam (peptidylglycine alpha-amidating monooxygenase): S937 FASRKGYsRKGFDRV (in vivo)
- Dnm1 (dynamin 1): S795 VPPARPGsRGPAPGP (in vitro)
- Pld1 (phospholipase D1): S561 SRKFSKFsLYRQLHR (in vivo and in vitro); S2 ______MsLRSEARV (in vivo and in vitro); T147 PIPTKRHtFRRQNVK in PX (in vivo and in vitro)
- Camk2a (calcium/calmodulin-dependent protein kinase II alpha): T286 sCMHRQEtVDCLkkF (in vitro)
- Ppara (peroxisome proliferator activated receptor alpha): T129 CKGFFRRtIRLKLAY in zf-C4 (in vitro, human kinase); S142 AYDKCDRsCKIQKKN in zf-C4 (in vitro, human kinase); S179 RFGRMPRsEKAKLKA (in vitro, human kinase)
- Cebpb (CCAAT/enhancer binding protein beta): S240 NNIAVRKsRDKAKMR in bZIP_2 (in vitro)
- Kcne1 (potassium voltage-gated channel subfamily E regulatory subunit 1): S103 FQARVLEsFRACYVI in ISK_Channel (in vivo, mouse kinase)
- Dab2 (DAB adaptor protein 2): S24 QAAPKAPsKKEKKKG (in vivo, human kinase)
- Grin2c (glutamate ionotropic receptor NMDA type subunit 2C): S1231 SCTWRRVssLEsEV_ (in vivo and in vitro, human kinase)
- Gpm6a (glycoprotein m6a): T10 ENMEEGQtQKGCFEC (in vivo); S267 QELHDIHsTRSKERL (in vivo)
- Aco1 (aconitase 1): S138 HFNRRADsLQkNQDL in Aconitase (in vitro, cow kinase)
- Gja1 (gap junction protein, alpha 1): S368 QRPssRAssRAssRP (in vitro, cow kinase); S368 QRPssRAssRAssRP (in vivo); S369 RPssRAssRAssRPR (in vivo and in vitro); S262 sPskDCGsPkyAyFN (in vivo); S364 AIVDQRPssRAssRA (in vitro, human kinase); S372 sRAssRAssRPRPDD (in vitro, human kinase); S365 IVDQRPssRAssRAs (in vitro, human kinase); S368 QRPssRAssRAssRP (in vitro, human kinase); S369 RPssRAssRAssRPR (in vitro, human kinase); S373 RAssRAssRPRPDDL (in vitro, human kinase); S368 QRPssRAssRAssRP (in vivo, mouse kinase)
- Vasp (vasodilator-stimulated phosphoprotein): S154 EHLERRVsNAGGPPA (in vivo and in vitro)
- Plcb1 (phospholipase C beta 1): S887 HSQPAPGsVKAPAKT (in vivo and in vitro, human kinase)
- Cttn (cortactin): T145 GFEYQGktEKHASQK in HS1_rep (in vivo); S135 QMDRVDQsAVGFEYQ in HS1_rep (in vivo); S172 QADRVDKsAVGFDYQ in HS1_rep (in vivo); T145 GFEYQGktEKHASQK in HS1_rep (in vitro, human kinase); S135 QMDRVDQsAVGFEYQ in HS1_rep (in vitro, human kinase); S172 QADRVDKsAVGFDYQ in HS1_rep (in vitro, human kinase)
- Eif4ebp1 (eukaryotic translation initiation factor 4E binding protein 1): S64 FLMECRNsPVAKtPP in eIF_4EBP (in vitro, human kinase)
- Mat1a (methionine adenosyltransferase 1A): T342 TYGTSKKtERDELLE in S-AdoMet_synt_C (in vitro)
- Hnf4a (hepatocyte nuclear factor 4, alpha): S87 CKGFFRRsVRKNHMY in zf-C4 (in vitro, human kinase)
- Cnr1 (cannabinoid receptor 1): S317 IQRGtQKsIIIHtSE in 7tm_1 (in vivo)
- Glp1r (glucagon-like peptide 1 receptor): S432 LNIQRDssMKPLKCP (in vitro); S431 RLNIQRDssMKPLKC (in vitro)
- Rph3a (rabphilin 3A): S234 GPPTRRAsEARMSTT (in vitro, human kinase); S274 QGLRRANsVQASRPA (in vitro, human kinase)
- Gabrg2 (gamma-aminobutyric acid type A receptor subunit gamma 2): S381 NPLLRMFsFKAPTID in Neur_chan_memb (in vivo)
- Grin1 (glutamate ionotropic receptor NMDA type subunit 1): S897 sFKRRRssKDtSTGG (in vivo); S890 ITSTLAssFKRRRss (in vitro); S896 ssFKRRRssKDtSTG (in vivo and in vitro); S889 AITSTLAssFKRRRs (in vitro, human kinase); S897 sFKRRRssKDtSTGG (in vitro, human kinase); S890 ITSTLAssFKRRRss (in vitro, human kinase); S896 ssFKRRRssKDtSTG (in vitro, human kinase)
- Kcnc1 (potassium voltage-gated channel subfamily C member 1): S503 LEINRADsKLNGEVA (in vivo)
- Th (tyrosine hydroxylase): S40 RFIGRRQsLIEDARK in TOH_N (in vitro, human kinase)
- Syt1 (synaptotagmin 1): T112 DVKDLGKtMKDQALK (in vivo and in vitro)
- Trpc6 (transient receptor potential cation channel, subfamily C, member 6): S714 VPFNLVPsPKSLLYL (in vivo)
- Pitpnb (phosphatidylinositol transfer protein, beta): S262 ETMRKKGsVRGTSAA (in vivo, human kinase)
- Dync1i2 (dynein cytoplasmic 1 intermediate chain 2): S89 VPPPMSPssKSVstP (in vivo, human kinase); S90 PPPMSPssKSVstPs (in vivo, human kinase)
- Cacna1b (calcium voltage-gated channel subunit alpha1 B): S896 ERARPRRsHsKEAPG (in vivo); S898 ARPRRsHsKEAPGAD (in vivo); S802 EERLRYAsTRHVRPD (in vivo); S774 SVWEQRAsQLRLQNL (in vitro, human kinase); S898 ARPRRsHsKEAPGAD (in vitro, human kinase)
- Insr (insulin receptor): T1376 KKNGRVLtLPRSNPS (in vitro)
- Kcnb2 (potassium voltage-gated channel subfamily B member 2): S481 ESANIKDsVDDNHLs in Kv2channel (in vivo); S488 sVDDNHLsPSRWKWA in Kv2channel (in vivo)
- Hmgcr (3-hydroxy-3-methylglutaryl-CoA reductase): S871 SHMVHNRsKINLQDL (in vitro)
- Kcnj3 (potassium inwardly-rectifying channel, subfamily J, member 3): S185 GCMFIKMsQPKKRAE in IRK (in vivo)
- Agtr2 (angiotensin II receptor, type 2): S354 MsCRKSSsLREMDTF (in vivo, human kinase)
- Grm5 (glutamate metabotropic receptor 5): S901 QHLWQRLsVHINKKE (in vitro); S901 QHLWQRLsVHINKKE (in vivo and in vitro, human kinase); S839 VRSAFTTstVVRMHV (in vitro, human kinase)
- Kcnj8 (potassium inwardly-rectifying channel, subfamily J, member 8): S391 NsMRRNNsMRRSNsI (in vitro, human kinase); S379 SELSHQNsLRKRNsM (in vitro, human kinase); S385 NsLRKRNsMRRNNsM (in vitro, human kinase); S397 NsMRRSNsIRRNNSS (in vitro, human kinase)
- Snap25 (synaptosome associated protein 25): T138 GGFIRRVtNDARENE in SNAP-25 (in vivo); S187 RIMEkADsNkTRIDE (in vivo); S187 RIMEkADsNkTRIDE (in vitro, human kinase)
- Plcd1 (phospholipase C, delta 1): S35 LLKVKSSsWRRERFY in PH_12 (in vitro, human kinase)
- App (amyloid beta precursor protein): S730 LKKKQYtsIHHGVVE in APP_amyloid (in vitro)
- Mt1a (metallothionein 1a): S32 KCTSCKKsCCSCCPV in Metallothio (in vitro, human kinase)
- Hmga1 (high mobility group AT-hook 1): S44 PGTALVGsQKEPSEV (in vitro, human kinase); S64 PRGRPKGsKNKGTAK (in vitro, human kinase)
- Polb (DNA polymerase beta): S44 NAYRKAAsVIAKyPH in HHH_8 (in vitro); S55 KyPHKIKsGAEAKKL in HHH_8 (in vitro)
- Sdc2 (syndecan 2): S187 DLGERKPssAAyQKA in Syndecan (in vitro); S188 LGERKPssAAyQKAP in Syndecan (in vitro)
- Akt1 (AKT serine/threonine kinase 1): S473 RPHFPQFsYSASGTA in Pkinase_C (in vivo); S473 RPHFPQFsYSASGTA in Pkinase_C (in vitro, human kinase)
- Gjb1 (gap junction protein, beta 1): S233 NPPSRKGsGFGHRLs (in vivo and in vitro, cow kinase)
- Grik2 (glutamate ionotropic receptor kainate type subunit 2): S846 VGEFLYKsKKNAQLE (in vivo, human kinase); S868 MVEELRMsLKCQRRL (in vivo, human kinase)
- Podxl (podocalyxin-like): S415 GCCHQRIsQRKDQQR in CD34_antigen (in vitro); S415 GCCHQRIsQRKDQQR in CD34_antigen (in vivo, human kinase)
- Kcnq2 (potassium voltage-gated channel subfamily Q member 2): S541 sKRKFKEsLRPYDVM in KCNQ_channel (in vivo, human kinase)
- Oprm1 (opioid receptor, mu 1): T370 sTRVRQNtREHPsTA (in vivo); S363 stIEQQNsTRVRQNt (in vitro, human kinase)
- Rps6 (ribosomal protein S6): S236 AKRRRLssLRAstsK (in vitro, human kinase)
- Fxyd1 (FXYD domain-containing ion transport regulator 1): S83 EEGtFRSsIRRLstR (in vitro); S88 RSsIRRLstRRR___ (in vitro); T89 SsIRRLstRRR____ (in vivo, human kinase); S83 EEGtFRSsIRRLstR (in vivo, human kinase); S88 RSsIRRLstRRR___ (in vivo, human kinase)
- Prkca (protein kinase C, alpha): S657 QSDFEGFsYVNPQFV in Pkinase_C (in vivo)
- Add3 (adducin 3): S692 KKKFRTPsFLKKNKK (in vitro)
- Grk2 (G protein-coupled receptor kinase 2): S29 ATPAARAsKKILLPE (in vivo, mouse kinase)
- Pebp1 (phosphatidylethanolamine binding protein 1): S153 RGkFkVEsFRKKYHL in PBP (in vivo and in vitro); S153 RGkFkVEsFRKKYHL in PBP (in vivo, human kinase)
- Slc1a1 (solute carrier family 1 member 1): T5 ___MGKPtSSGCDWR (in vivo, human kinase); S465 TGIVEKLsKKELEQV (in vivo, human kinase)
- Caly (calcyon neuron-specific vesicular protein): S169 MPAIWGNsYRAGKEE in Calcyon (in vitro); S169 MPAIWGNsYRAGKEE in Calcyon (in vivo, human kinase)
- Gria4 (glutamate ionotropic receptor AMPA type subunit 4): S862 TRNKARLsITGSVGE (in vitro, human kinase)
- Aanat (aralkylamine N-acetyltransferase): T29 LGCQRRHtLPASEFR (in vitro, human kinase)
- Snap23 (synaptosome associated protein 23): S160 ENLTQVGsILGNLKN (in vivo); S95 NRTKNFEsGKNYKAt in SNAP-25 (in vivo); S120 NVVsKQPsRITNGQP in SNAP-25 (in vivo)
- Gria1 (glutamate ionotropic receptor AMPA type subunit 1): S849 FCLIPQQsINEAIrT (in vitro, human kinase); S836 CYkSRSEskRMkGFC (in vivo and in vitro, human kinase)
- Thop1 (thimet oligopeptidase 1): S644 VGMDYRTsILRPGGS in Peptidase_M3 (in vivo, human kinase)
- Fshr (follicle stimulating hormone receptor): T469 ITLERWHtItHAMQL in 7tm_1 (in vivo); T471 LERWHtItHAMQLEC in 7tm_1 (in vivo)
- Slc18a3 (solute carrier family 18 member A3): S480 GLLTRSRsERDVLLD (in vivo and in vitro)
- Ceacam1 (CEA cell adhesion molecule 1): S503 QQSKRPTsASSSPTE (in vivo)
- Cacna1c (calcium voltage-gated channel subunit alpha1 C): S1927 ASLGRRAsFHLECLK in CAC1F_C (in vivo and in vitro, human kinase)
- Gap43 (growth associated protein 43): S41 AATkIQAsFRGHITR in IQ (in vivo and in vitro); S41 AATkIQAsFRGHITR in IQ (in vitro, human kinase)
- Ppp1r1a (protein phosphatase 1, regulatory (inhibitor) subunit 1A): S65 PLLKSTLsMsPRQRK in DARPP-32 (in vivo and in vitro, human kinase); S67 LKSTLsMsPRQRKKM in DARPP-32 (in vitro, human kinase)
- Slc6a3 (solute carrier family 6 member 3): S4 ____MsKsKCsVGPM (in vitro, human kinase); S13 CsVGPMssVVAPAKE (in vitro, human kinase); S7 _MsKsKCsVGPMssV (in vitro, human kinase)
- Asic3 (acid sensing ion channel subunit 3): T40 IFGPGGLtLRRGLWA in TM; ASC (in vivo, human kinase); S523 VTKTLSAsHRTCYLV (in vivo, human kinase)
- Tnni3 (troponin I3, cardiac type): S43 AKKKSKIsAsRKLQL (in vivo); S23 PAPVRRRssANYRAY in Troponin-I_N (in vivo); S24 APVRRRssANYRAYA in Troponin-I_N (in vivo); S45 KKSKIsAsRKLQLkT (in vivo); S23 PAPVRRRssANYRAY in Troponin-I_N (in vitro, human kinase); S24 APVRRRssANYRAYA in Troponin-I_N (in vitro, human kinase)
- Ppfia3 (PPFI scaffold protein A3): S760 HKAPKRKsIKssIGR (in vivo and in vitro, mouse kinase)
- Gabrb1 (gamma-aminobutyric acid type A receptor subunit beta1): S434 GRIRRRAsQLKVKIP in Neur_chan_memb (in vitro)
- Adcy2 (adenylate cyclase 2): S490 DGAKMRAsVRMTRYL (in vivo, human kinase); S543 NRTLRTKsQKKRFEE in Adcy_cons_dom (in vivo, human kinase)
- Slc12a5 (solute carrier family 12 member 5): S963 ITDESRGsIRRKNPA in SLC12 (in vivo and in vitro, human kinase)
- Slc1a2 (solute carrier family 1 member 2): S563 NGksADCsVEEEPWk (in vivo, human kinase)
- Gria2 (glutamate ionotropic receptor AMPA type subunit 2): S697 KMWTYMRsAEPSVFV in Lig_chan (in vitro); S863 NPSSSQNsQNFATyk (in vivo and in vitro); S661 IESAEDLsKQTEIAY in Lig_chan (in vitro); S880 yNVyGIEsVkI____ (in vivo and in vitro); S880 yNVyGIEsVkI____ (in vivo, human kinase); S880 yNVyGIEsVkI____ (in vivo, mouse kinase)
- Adcy6 (adenylate cyclase 6): S10 LPVARSGsGRSSMsW (in vitro); T931 HAQQVEStARLDFLW (in vitro, human kinase); S10 LPVARSGsGRSSMsW (in vitro, human kinase); S674 EDLEKKYsRKVDPRF in Adcy_cons_dom (in vitro, human kinase); S568 TFLILGAsQKRKEEK (in vitro, human kinase)
- Add2 (adducin 2): S712 KKKFRTPsFLKKSKK (in vitro, cow kinase); S725 KKKEKVEs_______ (in vitro, cow kinase)
- Myf6 (myogenic factor 6): S221 SSLQRLssIVDSISS (in vitro); S220 SSSLQRLssIVDSIS (in vitro); T99 TDRRKAAtLRERRRL in HLH (in vitro)
- Kcnk10 (potassium two pore domain channel subfamily K member 10): S359 RETRRRLsVEIHDKL (in vivo); S326 GDWLRVLsKKTKEEV (in vivo)
- Atp1a1 (ATPase Na+/K+ transporting subunit alpha 1): S16 KyEPAAVsEHGDkks (in vivo and in vitro); S23 sEHGDkkskkAKKER (in vivo and in vitro); S23 sEHGDkkskkAKKER (in vitro, human kinase)
- Marcks (myristoylated alanine rich protein kinase C substrate): S156 KRFsFKKsFkLsGFs in MARCKS (in vivo and in vitro); S163 sFkLsGFsFkKSKKE in MARCKS (in vitro); S152 KKKKKRFsFKKsFkL in MARCKS (in vivo and in vitro)
- Cspg4 (chondroitin sulfate proteoglycan 4): T2256 YLRKRNKtGKHDVQV (in vivo and in vitro, human kinase)
- Nfe2l2 (NFE2 like bZIP transcription factor 2): S40 SREVFDFsQRQKDYE (in vitro)
- Slc22a1 (solute carrier family 22 member 1): T550 TIYLQVQtGKSSST_ (in vivo, human kinase); S292 EsPRWLLsQKRtTRA in Sugar_tr (in vivo, human kinase); T296 WLLsQKRtTRAVRIM in Sugar_tr (in vivo, human kinase); S286 YYWFVPEsPRWLLsQ in Sugar_tr (in vivo, human kinase); S328 LCLEEDAsEKRSPsF in Sugar_tr (in vivo, human kinase)
- Scn2a (sodium voltage-gated channel alpha subunit 2): S610 DNDSRRDsLFVPHRH in Na_trans_cytopl (in vitro, human kinase); S576 PrRNsRAsLFNFKGR in Na_trans_cytopl (in vitro, human kinase); S1506 NAMKKLGsKKPQKPI (in vitro, human kinase)
- Grik1 (glutamate ionotropic receptor kainate type subunit 1): S923 QKKLKKKsRTKGKsS (in vitro, human kinase); S929 KsRTKGKsSFTSILT (in vitro, human kinase)
- Hist3h2ba (histone cluster 3, H2ba): S14 TPAPkkGskkAITkA in Histone (in vitro)
- Kcnj5 (potassium inwardly-rectifying channel, subfamily J, member 5): S191 GCMFVKIsQPKKRAE in IRK (in vivo)
- Pick1 (protein interacting with PRKCA 1): S77 ITGVNGRsIKGKtKV in PDZ (in vitro, human kinase)
- Slc38a3 (solute carrier family 38, member 3): S52 KGFLQQSsSKEPHFT (in vitro, human kinase)
- Sstr2 (somatostatin receptor 2): S343 EDGERsDsKQDKsRL (in vivo, human kinase)
- Grm1 (glutamate metabotropic receptor 1): T695 GSKKKICtRKPRFMS in 7tm_3 (in vitro)
- Grm7 (glutamate metabotropic receptor 7): S862 NVQKRKRsFKAVVTA (in vitro, human kinase)
- Plcb3 (phospholipase C beta 3): S1105 LDRKRNNsISEAKTR in PLC-beta_C (in vivo)
- Hnrnpa1 (heterogeneous nuclear ribonucleoprotein A1): S197 SSsQRGRsGsGNFGG (in vitro, human kinase); S95 RAVSREDsQRPGAHL (in vitro, human kinase); S223 FGrGGNFsGrGGFGG (in vitro, human kinase); S199 sQRGRsGsGNFGGGr (in vitro, human kinase); T103 QRPGAHLtVKKIFVG (in vitro, human kinase); S231 GrGGFGGsrGGGGYG (in vitro, human kinase); S192 EMASASSsQRGRsGs (in vitro, human kinase)
- Kcnd2 (potassium voltage-gated channel subfamily D member 2): S537 CSRRHKKsFRIPNAN in DUF3399 (in vivo and in vitro, human kinase); S447 SANAYMQsKRNGLLS (in vitro, human kinase)
- Add1 (adducin 1): S724 KKKFRTPsFLKKSKK (in vitro, cow kinase); S714 GSPGKSPsKKKKKFR (in vitro, cow kinase); S724 KKKFRTPsFLKKSKK (in vitro)
- Stxbp1 (syntaxin binding protein 1): S306 VSQEVTRsLkDFSSs in Sec1 (in vivo, cow kinase); S313 sLkDFSSsKRMNTGE in Sec1 (in vivo, cow kinase); S306 VSQEVTRsLkDFSSs in Sec1 (in vitro); S313 sLkDFSSsKRMNTGE in Sec1 (in vivo and in vitro); S306 VSQEVTRsLkDFSSs in Sec1 (in vitro, human kinase); S313 sLkDFSSsKRMNTGE in Sec1 (in vitro, human kinase)
- Sdc4 (syndecan 4): S183 MKKKDEGsYDLGKKP in Syndecan (in vitro, human kinase)
- Irs1 (insulin receptor substrate 1): S612 DDGyMPMsPGVAPVP (in vitro); S612 DDGyMPMsPGVAPVP (in vitro, human kinase); S307 TEsITATsPASMVGG (in vitro, human kinase); S24 GYLRKPKsMHKRFFV in PH (in vitro, human kinase); S24 GYLRKPKsMHKRFFV in PH (in vivo, mouse kinase)
- Akap12 (A-kinase anchoring protein 12): S507 SPLKKLFsSsGLKKL (in vitro, human kinase); S515 SsGLKKLsGKKQKGK (in vitro, human kinase)
- Trpv1 (transient receptor potential cation channel, subfamily V, member 1): S800 VPLLRDAsTRDRHAT (in vivo); S502 YFLQRRPsLKSLFVD in Ion_trans (in vivo); S820 QLKHYTGsLkPEDAE (in vitro, human kinase); T704 WKLQRAItILDTEKS (in vitro, human kinase); T144 QRSKKRLtDSEFKDP in Ank_2 (in vitro, human kinase); S800 VPLLRDAsTRDRHAT (in vivo and in vitro, human kinase); S502 YFLQRRPsLKSLFVD in Ion_trans (in vivo and in vitro, human kinase); S774 EGVKRTLsFSLRSGR (in vitro, human kinase)
- Pitpna (phosphatidylinositol transfer protein, alpha): S166 EDPAkFKsIKTGRGP in IP_trans (in vitro); T59 DGEKGQYtHKIYHLQ in IP_trans (in vitro)
- Cebpa (CCAAT/enhancer binding protein alpha): S248 GLPGPGGsLKGLAGP (in vivo)
- Csnk1d (casein kinase 1, delta): S393 LTGRQDtsRMstsQI (in vitro, human kinase); S328 PATRGLPstAsGRLR (in vitro, human kinase); S370 MERERKVsMRLHRGA (in vitro, human kinase); T392 DLTGRQDtsRMstsQ (in vitro, human kinase); T397 QDtsRMstsQIPGRV (in vitro, human kinase); T329 ATRGLPstAsGRLRG (in vitro, human kinase)
